# 1-O-vanilloyl-beta-D-glucose:delphinidin-3-O-beta-D-glucoside 7-O-beta-D-glucosyltransferase
KEGG reaction R10297

[Equation]
1-O-Vanilloyl-beta-D-glucose + Delphinidin 3-O-glucoside <=> Vanillate + Delphinidin 3,7-di-O-beta-D-glucoside

[Compounds]
Vanillate (C06672, C8H8O4)
Delphinidin 3-O-glucoside (C12138, C21H21O12)
1-O-Vanilloyl-beta-D-glucose (C20470, C14H18O9)
Delphinidin 3,7-di-O-beta-D-glucoside (C20496, C27H31O17)

[Substrate-product pairs]
Delphinidin 3-O-glucoside / Delphinidin 3,7-di-O-beta-D-glucoside (RC00171)
Vanillate / 1-O-Vanilloyl-beta-D-glucose (RC00523)

[Pathways]
Anthocyanin biosynthesis (map00942)

[Enzymes]
cyanidin 3-O-glucoside 7-O-glucosyltransferase (acyl-glucose) (EC 2.4.1.300)

[Orthologs]
cyanidin 3-O-glucoside 7-O-glucosyltransferase (acyl-glucose) (AA7GT, K17192)
